GLIPR1L1 (Homo sapiens): relations recorded in Comparative Toxicogenomics Database

GLIPR1L1 is affected by 5-aza-2'-deoxycytidine [PMID 23300844]; aflatoxin B1 [PMID 27153756]; arsenite(3-) [PMID 23974009]; benzo[a]pyrene [PMID 27901495]; cisplatin [PMID 23300844]; folic acid [PMID 21867686]; fonofos [PMID 22847954]; paracetamol [PMID 29067470]; parathion [PMID 22847954]; terbufos [PMID 22847954].